A biochemical reaction

## Equation
L-Arginine + H2O <=> L-Citrulline + Ammonia

## Compounds
* H2O (C00001, H2O)
* Ammonia (C00014, NH3)
* L-Arginine (C00062, C6H14N4O2)
* L-Citrulline (C00327, C6H13N3O3)

## Substrate-product pairs
* L-Arginine / L-Citrulline (RC00177)

## Pathways
* Arginine biosynthesis (map00220)
* Metabolic pathways (map01100)
* Biosynthesis of secondary metabolites (map01110)

The reaction described above: L-arginine iminohydrolase
KEGG reaction R00552

## Enzymes
* arginine deiminase (EC 3.5.3.6)

## Orthologs
* arginine deiminase (arcA, K01478)

## Cross-references
* RHEA: 19600
